S-(Formylmethyl)glutathione (cpd10568) in ModelSEED biochemistry

formula C12H18N3O7S, charge -1, mass 348.0; SMILES [NH3+][C@@H](CCC(=O)N[C@@H](CSCC=O)C(=O)NCC(=O)[O-])C(=O)[O-]; InChIKey VKLQBAQSSOPXGF-YUMQZZPRSA-M

KEGG C14871

Formed in:
- Thiodiacetic acid => S-(Formylmethyl)glutathione (rxn04917)
- GSH + 2-Bromoacetaldehyde <=> H+ + HBr + S-(Formylmethyl)glutathione (rxn04919, EC 2.5.1.18)
- S-(2-Hydroxyethyl)glutathione => 2 H+ + S-(Formylmethyl)glutathione (rxn04923)
Consumed in:
- S-(Formylmethyl)glutathione <=> Thiodiacetic acid sulfoxide (rxn04918)